ZDB-PUB-110518-38 enabled by sptan1 Drer
Organism: Danio rerio
Type: Gene Ontology causal activity model

Activities:
1. activity of sptan1 [mutant phenotype: PMID 21518878]
   is causally upstream of or within myelination in peripheral nervous system [mutant phenotype: PMID 21518878]

Gene products: sptan1